MNXR158351: Long-Chain-Fatty-Acid Coenzyme A Ligase

Reaction: (13Z,16Z)-docosadienoyl-CoA + diphosphate + H(+) + AMP = (13Z,16Z)-docosadienoic acid + ATP + CoA
Mass and charge balanced.
Compounds:
- (13Z,16Z)-docosadienoyl-CoA (MNXM1104537; chebi:234412), C43H70N7O17P3S, charge -4, SMILES CCCCC/C=C\C/C=C\CCCCCCCCCCCC(=O)SCCNC(=O)CCNC(=O)[C@H](O)C(C)(C)COP(=O)([O-])OP(=O)([O-])OC[C@H]1O[C@@H](N2C=NC3=C2N=CN=C3N)[C@H](O)[C@@H]1OP(=O)([O-])[O-]
- diphosphate (MNXM11; chebi:33019), HO7P2, charge -3, SMILES [H]OP(=O)([O-])OP(=O)([O-])[O-]
- H(+) (MNXM1; mnx:PROTON), H, charge 1, SMILES [H+]
- AMP (MNXM728294; chebi:456215), C10H12N5O7P, charge -2, SMILES NC1=NC=NC2=C1N=CN2[C@@H]1O[C@H](COP(=O)([O-])[O-])[C@@H](O)[C@H]1O
- (13Z,16Z)-docosadienoic acid (MNXM1364555; chebi:75117), C22H40O2, charge 0, SMILES CCCCC/C=C\C/C=C\CCCCCCCCCCCC(=O)O
- ATP (MNXM3; chebi:30616), C10H12N5O13P3, charge -4, SMILES NC1=NC=NC2=C1N=CN2[C@@H]1O[C@H](COP(=O)([O-])OP(=O)([O-])OP(=O)([O-])[O-])[C@@H](O)[C@H]1O
- CoA (MNXM727276; chebi:57287), C21H32N7O16P3S, charge -4, SMILES CC(C)(COP(=O)([O-])OP(=O)([O-])OC[C@H]1O[C@@H](N2C=NC3=C2N=CN=C3N)[C@H](O)[C@@H]1OP(=O)([O-])[O-])[C@@H](O)C(=O)NCCC(=O)NCCS

The same reaction in each source database:
- BiGG HMR_0433 (Long-Chain-Fatty-Acid Coenzyme A Ligase): AMP C10H12N5O7P + Diphosphate + 13Z,16Z-Docosadienoyl Coenzyme A = ATP C10H12N5O13P3 + Coenzyme A + 13Z,16Z-Docosadienoic Acid
- BiGG HMR_3003 (Long-Chain-Fatty-Acid Coenzyme A Ligase): AMP C10H12N5O7P + Diphosphate + 13Z,16Z-Docosadienoyl Coenzyme A = Coenzyme A + ATP C10H12N5O13P3 + 13Z,16Z-Docosadienoic Acid
- VMH HMR_0433: ATP + Coenzyme A + 13Z,16Z-docosadienoic acid => AMP + Diphosphate + 13Z,16Z-Docosadienoyl Coenzyme A
- VMH HMR_3003: ATP + Coenzyme A + 13Z,16Z-docosadienoic acid => AMP + Diphosphate + 13Z,16Z-Docosadienoyl Coenzyme A
